Protein-arginine deiminase type-4 (gene PADI4, UniProt Q9UM07, HMDBP00673, locus 1p36.13); also called HL-60 PAD, Peptidylarginine deiminase IV, Protein-arginine deiminase type IV

Organism: Homo sapiens
EC: 3.5.3.15
Location: Nucleus; Cytoplasm; Cytoplasmic granule
General function: Involved in protein-arginine deiminase activity
Specific function: Catalyzes the citrullination/deimination of arginine residues of proteins. Citrullinates histone H3 at 'Arg-8' and/or 'Arg-17' and histone H4 at 'Arg-3', which prevents their methylation by CARM1 and HRMT1L2/PRMT1 and represses transcription. Citrullinates EP300/P300 at 'Arg-2142', which favors its interaction with NCOA2/GRIP1.
Domains: PAD (PF03068), PAD_M (PF08527), PAD_N (PF08526)

Reactions
Protein L-arginine + Water = protein L-citrulline + Ammonia (experimental data)

Associated metabolites
Calcium; Ammonia; Water; Citrulline (PMID 15345777, 16146736, 16271291, 16355400, 16412378); L-Arginine

Gene Ontology
Biological process: regulation of transcription, DNA-dependent; transcription, DNA-dependent; cellular protein modification process; peptidyl-citrulline biosynthetic process from peptidyl-arginine; chromatin modification
Cellular component: nucleus; cytoplasm
Component: intracellular part; cell part; cytoplasm
Function: hydrolase activity, acting on carbon-nitrogen (but not peptide) bonds, in linear amidines; ion binding; protein-arginine deiminase activity; cation binding; calcium ion binding; hydrolase activity, acting on carbon-nitrogen (but not peptide) bonds; hydrolase activity; catalytic activity; binding; metal ion binding
Molecular function: protein-arginine deiminase activity; calcium ion binding
Process: protein modification process; macromolecule modification; peptidyl-arginine modification; peptidyl-citrulline biosynthetic process from peptidyl-arginine; metabolic process; macromolecule metabolic process; peptidyl-amino acid modification

References
PMID 15489334, PMID 16710414, PMID 15731352, PMID 15087120, PMID 10488123, PMID 11435484, PMID 12833157, PMID 15339660, PMID 15345777, PMID 15629448, PMID 15247907, PMID 15338034